MNXR170584: reaction in the MetaNetX namespace

Reaction: 5'-deoxyadenosine + H(+) + L-methionine + a 7(1),7(1)-dihydroxybacteriochlorophyllide d = S-adenosyl-L-methionine + a 7(1)-hydroxybacteriochlorophyllide d + H2O
Mass and charge balanced.
Compounds:
- 5'-deoxyadenosine (MNXM1103313; chebi:17319), C10H13N5O3, charge 0, SMILES C[C@H]1O[C@@H](N2C=NC3=C2N=CN=C3N)[C@H](O)[C@@H]1O
- H(+) (MNXM1; mnx:PROTON), H, charge 1, SMILES [H+]
- L-methionine (MNXM738804; chebi:57844), C5H11NO2S, charge 0, SMILES CSCC[C@H]([NH3+])C(=O)[O-]
- a 7(1),7(1)-dihydroxybacteriochlorophyllide d (MNXM742272; chebi:139242), C31H27MgN4O6*2, charge -1, SMILES [*]CC1=C(C(O)O)C2=[N+]3C1=CC1=C([*])C4=C5C(=C6[C@@H](CCC(=O)[O-])[C@H](C)C7=[N+]6[Mg-2]3(N3C(=C7)C(C)=C(C(C)O)C3=C2)N15)CC4=O
- S-adenosyl-L-methionine (MNXM1363767; chebi:59789), C15H23N6O5S, charge 1, SMILES C[S+](CC[C@H]([NH3+])C(=O)[O-])C[C@H]1O[C@@H](N2C=NC3=C2N=CN=C3N)[C@H](O)[C@@H]1O
- a 7(1)-hydroxybacteriochlorophyllide d (MNXM742271; chebi:139240), C31H27MgN4O5*2, charge -1, SMILES [*]CC1=C(CO)C2=[N+]3C1=CC1=C([*])C4=C5C(=C6[C@@H](CCC(=O)[O-])[C@H](C)C7=[N+]6[Mg-2]3(N3C(=C7)C(C)=C(C(C)O)C3=C2)N15)CC4=O
- H2O (WATER; mnx:WATER), H2O, charge 0, SMILES [H]O[H]

The same reaction in each source database:
- Rhea 55820: a 7(1)-hydroxybacteriochlorophyllide d + S-adenosyl-L-methionine + H2O = a 7(1),7(1)-dihydroxybacteriochlorophyllide d + 5'-deoxyadenosine + L-methionine + H(+)
